Caption: Metabolic ulvan degradation pathway by CAZymes based on current knowledge.[, ] The oligosaccharide on the top represents a section of a larger polysaccharide chain. A number in combination with an ‘S’ attached to a sugar represents the position of sulfate groups. ‘Unsaturated uronic acid’ represents 4‐deoxy‐α‐l‐threo‐hex‐4‐enopyranuronic acid.
Paper: Marine Polysaccharides: Occurrence, Enzymatic Degradation and Utilization. Marcus Bäumgen, et al. Chembiochem. 2021 Jul 1;22(13):2247-2256. PMC8360166, F3
Pathway figure: Marine Polysaccharides: Occurrence, Enzymatic Degradation and Utilization
